# BRCA1-associated genome surveillance complex (BASC)
KEGG module M00295
Type: Structural complex
This entry has been withdrawn from the current release.

## Required orthologs, block by block
(1) complex of breast cancer type 1 susceptibility protein (BRCA1, K10605) + DNA mismatch repair protein MSH2 (MSH2, K08735) + DNA mismatch repair protein MSH6 (MSH6, K08737) + DNA mismatch repair protein MLH1 (MLH1, K08734) + DNA mismatch repair protein PMS2 (PMS2, K10858) + replication factor C subunit 1 (RFC1, K10754) + replication factor C subunit 2/4 (RFC2_4, K10755) + replication factor C subunit 3/5 (RFC3_5, K10756) + proliferating cell nuclear antigen (PCNA, K04802) + double-strand break repair protein MRE11 (MRE11, K10865) + DNA repair protein RAD50 (RAD50, K10866) + nibrin (NBN, NBS1, K10867) + bloom syndrome protein (BLM, RECQL3, K10901) + serine-protein kinase ATM (ATM, TEL1, K04728) Genes: human BRCA1, MSH2, MSH6, MLH1, PMS2, RFC1, RFC2, RFC4, RFC3, RFC5, PCNA, MRE11, RAD50, NBN, BLM, ATM; budding yeast MSH2, MSH6, MLH1, PMS1, RFC1, RFC2, RFC4, RFC5, RFC3, POL30, MRE11, RAD50, SGS1, TEL1; Arabidopsis MSH2, MSH7, MSH6, MLH1, PMS1, RFC1, EMB1968, RFC2, RFC3, EMB2775, PCNA1, PCNA2, MRE11, RAD50, NBS1, RECQ4A, RECQ4B, RecQl3, ATM.

## Logical definition
K10605+K08735+K08737+K08734+K10858+K10754+K10755+K10756+K04802+K10865+K10866+K10867+K10901+K04728
